Reaction: 2-Deoxy-D-glucose (MNXM1364319) + phosphate (MNXM9) = 2-deoxy-D-glucose 6-phosphate (MNXM730537) + H2O (WATER)
Mass and charge balanced.

The same reaction in each source database:
- KEGG: 2-Deoxy-D-glucose 6-phosphate + H2O <=> 2-Deoxy-D-glucose + Orthophosphate
- MetaCyc: H2O + 2-deoxy-D-glucose 6-phosphate => 2-deoxy-D-glucose + phosphate
- Rhea: 2-deoxy-D-glucose 6-phosphate + H2O = 2-deoxy-D-glucose + phosphate
- ModelSEED: H2O + 2-Deoxy-D-glucose 6-phosphate = Phosphate + 2-Deoxy-D-glucose

Names: 2-deoxy-D-glucose 6-phosphate phosphohydrolase; 2-Deoxy-D-glucose 6-phosphate phosphohydrolase; 2-deoxy-D-glucose-6-phosphate phosphohydrolase; 2-deoxyglucose-6-phosphatase; 2-deoxyglucose-6-phosphate phosphatase; R02587
EC numbers: 3.1.3.68 (2-deoxyglucose-6-phosphatase)
Source identifiers: KEGG R02587, MetaCyc 3.1.3.68-RXN, Rhea 22236, ModelSEED rxn01883
MetaNetX MNXR198264
